microRNA: rno-miR-138-5p
Species: Rattus norvegicus
Database: miRTarBase
Content: experimentally tested microRNA to target interactions; genes are those of the organism named

Repressed targets with strong evidence (4):
- Lypla1 (lysophospholipase 1): Luciferase reporter assay, qRT-PCR, Western blot; PMID 20064393
- Rhoc (ras homolog family member C): Luciferase reporter assay; PMID 23446431
- Sirt1 (sirtuin 1): Luciferase reporter assay, Western blot; PMID 28236278; Luciferase reporter assay; PMID 28236278
- Vim (vimentin): Immunofluorescence, Luciferase reporter assay, Microarray, qRT-PCR, Western blot (site ACCAGCAA); PMID 24874717
